2-(2,6-dioxopiperidin-3-yl)phthalimidine
Callithrix jacchus, Comparative Toxicogenomics Database, MeSH C001079

2-(2,6-dioxopiperidin-3-yl)phthalimidine results in decreased expression of protein:
- ITGA4, ITGAL, ITGB1, ITGB2, ITGB3 (PMID 8538367)
